# Ppap2a (Phospholipid phosphatase 1, O08564), Rattus norvegicus

Lipid metabolism enzyme curated in SwissLipids (SLP:000000610). Curated reactions: 8.

1. 1-acyl-sn-glycero-3-phosphate + H2O => 1-acyl-sn-glycerol + phosphate (RHEA:33156)
2. 1,2-diacyl-sn-glycero-3-phosphate + H2O => phosphate + 1,2-diacyl-sn-glycerol (RHEA:27430)
3. Ceramide phosphate (d18:1(4E)) + H2O => phosphate + Ceramide (d18:1(4E)) (RHEA:33744)
4. H2O + sphing-4-enine 1-phosphate => phosphate + sphing-4-enine (RHEA:27519)
5. H2O + N-(octanoyl)-sphing-4-enine-1-phosphate => N-octanoylsphing-4-enine + phosphate (RHEA:62041)
6. H2O + 1-hexadecanoyl-2-(9Z-octadecenoyl)-sn-glycero-3-phosphate => phosphate + 1-hexadecanoyl-2-(9Z-octadecenoyl)-sn-glycerol (RHEA:41256)
7. 1,2-di-(9Z-octadecenoyl)-sn-glycero-3-diphosphate + H2O => 1,2-di-(9Z-octadecenoyl)-sn-glycero-3-phosphate + H(+) + phosphate (RHEA:62093)
8. 2-(9Z-octadecenoyl)-sn-glycero-3-phosphate + H2O => 2-(9Z-octadecenoyl)-glycerol + phosphate (RHEA:62097)